Organism: Pseudomonas aeruginosa PAO1
Location: Cytoplasmic Membrane
General function: single-species biofilm formation, extracellular polysaccharide biosynthetic process
Specific function: transferase activity, transferring acyl groups other than amino-acyl groups

Protein: hypothetical protein (pslL, PA2242)